Organism: Escherichia coli O127:H6 (strain E2348/69 / EPEC)

Sub-pathway: CDP-diacylglycerol from sn-glycerol 3-phosphate
Step 1 of 3: Glycerol-3-phosphate acyltransferase, gene plsB (E2348C_4356), UniProt B7UPK2, EC 2.3.1.15
  sn-glycerol 3-phosphate + an acyl-CoA = a 1-acyl-sn-glycero-3-phosphate + CoA [RHEA:15325]
  Location: Cell inner membrane; Peripheral membrane protein; Cytoplasmic side
  Evidence for the pathway: by sequence model

Pathway: CDP-diacylglycerol biosynthesis (phospholipid metabolism) in Escherichia coli O127:H6 (strain E2348/69 / EPEC).
